MBTPS2 (Homo sapiens): relations recorded in Comparative Toxicogenomics Database
Gene-to-gene relations here were derived automatically, often by joining two papers through a shared chemical. They need not mean that one gene acts on the other.

MBTPS2 changes the state of ATF6 [PMID 10564271, 11163209, 15299016]; SREBF1 [PMID 8156598, 8674110, 9659902, 10805775].
MBTPS2 is affected by 1,10-phenanthroline; aristolochic acid A [PMID 33212167]; atrazine [PMID 22378314]; benzo[a]pyrene [PMID 27901495]; copper(II) sulfate [PMID 19549813]; cyclosporin A [PMID 25562108]; doxorubicin [PMID 29803840]; nelfinavir [PMID 21355074]; sodium arsenite [PMID 28589171]; sunitinib [PMID 31533062]; tunicamycin [PMID 22378314]; valproic acid [PMID 29154799]; zoledronic acid [PMID 20977926].